A drug

[Properties]
- Component: Desogestrel, Ethinylestradiol

[Efficacy]
- Contraceptive, Menstruation disorder agent

[Metabolism]
- Enzyme: CYP3A4, CYP2C9, CYP2C19

[Class]
- Metabolizing enzyme substrate
- DG01642  CYP2C9 substrate
- DG01639  CYP2C19 substrate
- DG01633  CYP3A/CYP3A4 substrate
- DG02913  CYP3A4 substrate

This drug is Desogestrel and ethinylestradiol.
KEGG drug D04484
Also called: Marvelon21 (TN); Mercilon (TN); Ortho-cept (TN)

[Classification]
- Anatomical Therapeutic Chemical (ATC) classification > G GENITO URINARY SYSTEM AND SEX HORMONES > G03 SEX HORMONES AND MODULATORS OF THE GENITAL SYSTEM > G03A HORMONAL CONTRACEPTIVES FOR SYSTEMIC USE > G03AA Progestogens and estrogens, fixed combinations > G03AA09 Desogestrel and ethinylestradiol
- Anatomical Therapeutic Chemical (ATC) classification > G GENITO URINARY SYSTEM AND SEX HORMONES > G03 SEX HORMONES AND MODULATORS OF THE GENITAL SYSTEM > G03A HORMONAL CONTRACEPTIVES FOR SYSTEMIC USE > G03AB Progestogens and estrogens, sequential preparations > G03AB05 Desogestrel and ethinylestradiol
- Anatomical Therapeutic Chemical (ATC) classification > G GENITO URINARY SYSTEM AND SEX HORMONES > G03 SEX HORMONES AND MODULATORS OF THE GENITAL SYSTEM > G03F PROGESTOGENS AND ESTROGENS IN COMBINATION > G03FB Progestogens and estrogens, sequential preparations > G03FB10 Desogestrel and estrogen
- USP drug classification > Contraceptives > Oral Contraceptives Combinations > Desogestrel/ Ethinyl Estradiol
- Therapeutic category of drugs in Japan > 2  Agents affecting individual organs > 24  Hormones > 248  Mixed hormone preparations > 2482  Estrogens and progestins
- Therapeutic category of drugs in Japan > 2  Agents affecting individual organs > 25  Urogenital and anal organ agents > 254  Contraceptives > 2549  Others
- Drug groups > Metabolizing enzyme substrate > DG01642  CYP2C9 substrate
- Drug groups > Metabolizing enzyme substrate > DG01639  CYP2C19 substrate
- Drug groups > Metabolizing enzyme substrate > DG01633  CYP3A/CYP3A4 substrate > DG02913  CYP3A4 substrate
- Drug metabolizing enzymes and transporters [br08309.html] > Drug metabolizing enzymes

[Comment]
- Combination of estrogen and progestin
- Desogestrel is a substrate of CYP2C9, CYP2C19 and CYP3A4.
- Ethinylestradiolis primarily metabolized by CYP3A4.
- Therapeutic category: 2482 2549
- ATC code: G03AA09 G03AB05 G03FB10
- Product: D04484<JP/US>

[Cross-references]
- PubChem: 17398127
- » Japanese version   » Back
